L-valine biosynthesis in Hydrogenovibrio crunogenus (strain DSM 25203 / XCL-2) (Thiomicrospira crunogena)

Class: Amino-acid biosynthesis

Sub-pathway: L-valine from pyruvate
Step 2 of 4: Ketol-acid reductoisomerase (NADP(+)), gene ilvC (Tcr_0636), UniProt Q31HZ1, EC 1.1.1.86
  (2R)-2,3-dihydroxy-3-methylbutanoate + NADP(+) = (2S)-2-acetolactate + NADPH + H(+) [RHEA:22068]
  (2R,3R)-2,3-dihydroxy-3-methylpentanoate + NADP(+) = (S)-2-ethyl-2-hydroxy-3-oxobutanoate + NADPH + H(+) [RHEA:13493]
  Cofactors: Mg(2+)
  Function: Involved in the biosynthesis of branched-chain amino acids (BCAA). Catalyzes an alkyl-migration followed by a ketol-acid reduction of (S)-2-acetolactate (S2AL) to yield (R)-2,3-dihydroxy-isovalerate. In the isomerase reaction, S2AL is rearranged via a Mg-dependent methyl migration to produce 3-hydroxy-3-methyl-2-ketobutyrate (HMKB). In the reductase reaction, this 2-ketoacid undergoes a metal-dependent reduction by NADPH to yield (R)-2,3-dihydroxy-isovalerate.
  Evidence for the pathway: by sequence model
Step 3 of 4: Dihydroxy-acid dehydratase, gene ilvD (Tcr_0599), UniProt Q31I28, EC 4.2.1.9
  (2R)-2,3-dihydroxy-3-methylbutanoate => 3-methyl-2-oxobutanoate + H2O [RHEA:24809]
  (2R,3R)-2,3-dihydroxy-3-methylpentanoate => (S)-3-methyl-2-oxopentanoate + H2O [RHEA:27694]
  Cofactors: [2Fe-2S] cluster, Mg(2+)
  Evidence for the pathway: by sequence model
